FAAP100 (Homo sapiens): relations recorded in Comparative Toxicogenomics Database

FAAP100 is affected by 1-Hydroxypyrene [PMID 21854004]; 17beta-estradiol [PMID 23019147, 31614463]; FR900359 [PMID 37730182]; acrylamide [PMID 32763439]; all-trans-retinoic acid [PMID 33167477]; aristolochic acid A [PMID 33212167]; atrazine [PMID 22378314]; benzo[a]pyrene [PMID 27901495]; bisphenol A [PMID 31601247]; cobalt dichloride [PMID 19320972]; copper(II) sulfate [PMID 19549813]; dicrotophos [PMID 28302478]; disodium selenite [PMID 18175754]; ethanol [PMID 29432896]; formaldehyde [PMID 23649840]; lead(0) [PMID 31636367]; temozolomide [PMID 31758290]; valproic acid [PMID 29154799].